Causal activity model. Organism: Saccharomyces cerevisiae S288C.

1. glycerol-3-phosphate dehydrogenase [NAD(P)+] activity, enabled by GPD1 [automatically integrated combinatorial: GO_REF:0000123]
   hydron + glycerone phosphate(2-) + NADH(2-) => NAD(1-) + sn-glycerol 3-phosphate(2-) [GO_REF:0000123]
   occurs in: cytosol [GO_REF:0000123]
   part of: phospholipid biosynthetic process [GO_REF:0000123]
2. glycerol-3-phosphate dehydrogenase [NAD(P)+] activity, enabled by GPD2 [automatically integrated combinatorial: GO_REF:0000123]
   glycerone phosphate(2-) + hydron + NADH(2-) => sn-glycerol 3-phosphate(2-) + NAD(1-) [GO_REF:0000123]
   occurs in: cytosol [GO_REF:0000123]
   part of: phospholipid biosynthetic process [GO_REF:0000123]
3. glycerol-3-phosphate O-acyltransferase activity, enabled by SCT1 [automatically integrated combinatorial: GO_REF:0000123]
   sn-glycerol 3-phosphate(2-) + long-chain fatty acyl-CoA => 1-acyl-sn-glycerol 3-phosphate + coenzyme A(4-) [GO_REF:0000123]
   occurs in: cytosol [GO_REF:0000123]
   part of: phospholipid biosynthetic process [GO_REF:0000123]
4. glycerol-3-phosphate O-acyltransferase activity, enabled by GPT2 [automatically integrated combinatorial: GO_REF:0000123]
   long-chain fatty acyl-CoA + sn-glycerol 3-phosphate(2-) => 1-acyl-sn-glycerol 3-phosphate + coenzyme A(4-) [GO_REF:0000123]
   occurs in: cytosol [GO_REF:0000123]
   part of: phospholipid biosynthetic process [GO_REF:0000123]
5. 1-acylglycerol-3-phosphate O-acyltransferase activity, enabled by SLC1 [automatically integrated combinatorial: GO_REF:0000123]
   1-acyl-sn-glycerol 3-phosphate + acyl-CoA => 1,2-diacyl-sn-glycerol 3-phosphate + coenzyme A(4-) [GO_REF:0000123]
   occurs in: cytosol [GO_REF:0000123]
   part of: phospholipid biosynthetic process [GO_REF:0000123]

Gene products: GPD1, GPD2, GPT2, SCT1, SLC1

Model: phosphatidate biosynthesis II (the glycerol-3-phosphate pathway)